MNXR159237: 2-lysophosphatidylcholine O-acyl transferase (22:6(4Z,7Z,10Z,13Z,16Z,19Z)/18:2(9Z,12Z))

Reaction: 1-22:6(4Z,7Z,10Z,13Z,16Z,19Z)-2-lysophosphatidylcholine + (9Z,12Z)-octadecadienoyl-CoA = Phosphatidylcholine(22:6(4Z,7Z,10Z,13Z,16Z,19Z)/18:2(9Z,12Z)) + CoA
Not balanced or not checked.

The same reaction in each source database:
- BiGG LPCAT_DHA_LNA_sn2_c (2-lysophosphatidylcholine O-acyl transferase (22:6(4Z,7Z,10Z,13Z,16Z,19Z)/18:2(9Z,12Z))): Coenzyme A + Phosphatidylcholine(22:6(4Z,7Z,10Z,13Z,16Z,19Z)/18:2(9Z,12Z)) = Linoleic coenzyme A + 1-22:6(4Z,7Z,10Z,13Z,16Z,19Z)-2-lysophosphatidylcholine
